Organism: Homo sapiens

Subunits
Cadherin-1 (CDH1, UniProt P12830). E-Cad/CTF2 promotes non-amyloidogenic degradation of Abeta precursors. Has a strong inhibitory effect on APP C99 and C83 production
Catenin beta-1 (CTNNB1, UniProt P35222). Involved in signal transduction through the Wnt pathway. Nuclear beta-catenin it involved in transcriptional regulation by association with transcription factors of the TCF/LEF family

Enzyme or complex: Cell-cell junction complex (CDH1-CTNNB1)